Proposed schematic representation of phenylpropanoid/ benzenoid biosynthetic pathway
Comparative Transcriptome Reveals Benzenoid Biosynthesis Regulation as Inducer of Floral Scent in the Woody Plant Prunus mume. Kai Zhao, et al. Front Plant Sci. 2017;8:319. PMC5345196, F7

Proposed schematic representation of phenylpropanoid/ benzenoid biosynthetic pathway. Phenylpropanoid/ benzenoids are derived from phenylalanine, which itself is synthesized via the shikimate biosynthetic pathways. Larger arrows indicate there exist genes with strong expression level above 5 thousand of TPM. Each block means a fold change for a single gene.
